pseudaminic acid synthase
Rhea reaction RHEA:31631

Enzyme classification: EC 2.5.1.97, pseudaminic acid synthase
Equation: 2,4-diacetamido-2,4,6-trideoxy-beta-L-altrose + phosphoenolpyruvate + H2O = pseudaminate + phosphate
Participants:
- 2,4-diacetamido-2,4,6-trideoxy-beta-L-altrose [2,4-diacetamido-2,4,6-trideoxy-β-L-altrose]: CHEBI:63283; formula C10H18N2O5, charge 0; SMILES CC(=O)N[C@@H]1[C@H](O)[C@@H](NC(C)=O)[C@@H](O)O[C@H]1C
- phosphoenolpyruvate [phosphonatoenolpyruvate]: CHEBI:58702; formula C3H2O6P, charge -3; SMILES C=C(OP(=O)([O-])[O-])C(=O)[O-]
- H2O [water]: CHEBI:15377; formula H2O, charge 0; SMILES O
- pseudaminate: CHEBI:63282; formula C13H21N2O8, charge -1; SMILES CC(=O)N[C@H]([C@@H]1O[C@](O)(C(=O)[O-])C[C@H](O)[C@@H]1NC(C)=O)[C@H](C)O
- phosphate [hydrogenphosphate]: CHEBI:43474; formula HO4P, charge -2; SMILES O=P([O-])([O-])O
Reaction SMILES (left to right): CC(=O)N[C@@H]1[C@H](O)[C@@H](NC(C)=O)[C@@H](O)O[C@H]1C.C=C(OP(=O)([O-])[O-])C(=O)[O-].[H]O[H]>>[H][C@@]1([C@@H](NC(C)=O)[C@H](C)O)O[C@](O)(C(=O)[O-])C[C@H](O)[C@@H]1NC(C)=O.O=P([O-])([O-])O
Status: approved, chemically balanced.
Cross-references: MetaCyc RXN-10002; KEGG R09841

Enzymes curated in Swiss-Prot (3 proteins, 3 organisms):
- Campylobacter jejuni subsp. jejuni serotype O:2 (strain ATCC 700819 / NCTC 11168): pseI, Pseudaminic acid synthase (Q0P8U0; experimental; PMID:16120604)
- Campylobacter jejuni subsp. jejuni serotype O:23/36 (strain 81-176): pseI, Pseudaminic acid synthase (Q939J8)
- Helicobacter pylori (strain ATCC 700392 / 26695) (Campylobacter pylori): pseI, Pseudaminic acid synthase (O24980)

Literature: PMID:16120604
